The effects of curcumin on the TNFA receptor and its downstream signaling pathway
Scientific Evidence and Rationale for the Development of Curcumin and Resveratrol as Nutraceutricals for Joint Health. Ali Mobasheri, et al. Int J Mol Sci. 2012;13(4):4202-4232. PMC3344210, F4

Schematic of the effects of curcumin on the TNF-α receptor and its downstream signaling pathway. The biochemical pathway illustrated here was generated by text mining and makes use of a collection of canonical Ariadne pathways in addition to MedScan text mining.

Possible Homo sapiens genes, matched automatically to the figure's text: TNF, SOS1, OCEL1, TRAF2, IL18
